Predicted human protein complexes, hu.MAP 2.0, confidence level 5 of 5 (1 is the highest)

Complex 01973: ACOT13, STX16, VPS45, SSBP1, HDDC3
Complex 01976: MAP1LC3A, TRAM1, HAX1
Complex 01978: SART3, SBNO1, COIL, RPS26P11
Complex 01982: ZNHIT1, ACTR6, SRCAP
Complex 01984: CNKSR1, IPCEF1, CYTH2, INAVA, CYTIP, CYTH3, CYTH1
Complex 01985: FSCN1, CPOX
Complex 01990: CYP2J2, MINDY2, PTRH2, TLR5
Complex 01991: DDX28, DDX4
Complex 01995: HSPA14, DNAJC2, ZNF598, FKBP3, NFAM1, EIF2A, PRC1, EDF1, CUTC
Complex 01998: SERPINB7, RUFY2, CLCN5, RUFY1
Complex 02002: SLC30A6, SLC52A2, SLC30A5, SPPL2B, MTCH1, FXYD6, COX14, GLG1, PIGN
Complex 02004: MAN2A1, FCGR3B, FCGR3A, RIOK3, PLAUR
Complex 02005: ALKBH8, MMP26, TIMP2, FECH
Complex 02006: ZNF669, ZNF214, ANKS6, ANKS3, NEK8
Complex 02007: CTTNBP2NL, PPP2R3B, PPP2R5C, PPP2R1B, PPP2R2A, PPP2R2D, CTTNBP2, PPP2R5D, PPP2R5E, SERTAD4, PPP2R1A, PTPDC1, PPP2CB, CYP4X1, PPP4R1, ZNF235, PABIR1, FBXL16, TBCCD1, PPFIA1, PPP2CA, ATOSA, FOXC1, FOXC2, CDCA4, PRR14, IGBP1, PPME1, PPP4C, SGO1, NF2, UNG
Complex 02009: SH3BP4, GIPC2, PTPRS, NTRK3
Complex 02015: LRRC40, LUM
Complex 02016: APOBEC3B, HNRNPCL1, YTHDC1, ELAVL2, ELAVL3, PPIL4, RBMS2, SAFB2, SUGP2, RO60, PUM2
Complex 02020: THOP1, MCCC1, GLUL, TCHP, NME7, EHD1
Complex 02023: DCTPP1, CEP192, SIL1
Complex 02025: TMEM184A, DGUOK, DCK
Complex 02026: PPFIBP1, N4BP1, HAO2, SMG6
Complex 02028: CAPN6, TPD52, SYNE2, RCN2
Complex 02029: BAIAP2L1, GOLPH3L, CIMAP1D, GPRC5C, NMT2, NMT1
Complex 02031: TRIP11, BMERB1, CDR2L, CENPE, BFSP1, BFSP2
Complex 02036: SNRNP40, TFIP11, PAXBP1, RSRC1, GGCT
Complex 02037: PPP1R14B, PAFAH1B3, PAFAH1B2, RTRAF, NARS1, SMAD1, ANXA6, TBCB, TOM1
Complex 02041: CCDC102B, ZNF622, SH2B1, FGD6, XBP1
Complex 02045: BCL2L15, BCL2L1, BCL2, BAX, BAD
Complex 02049: JAK1, IL4R
Complex 02052: WARS2, IRF9
Complex 02053: RAB33B, RAB1B
Complex 02054: GRK2, UFD1, GRK3
Complex 02055: LSM14B, SIRT3
Complex 02059: B3GAT3, GOLIM4, WDR13, RELCH, STX6
Complex 02061: BCLAF1, CHTOP, SPEN
Complex 02063: ATP1A1, TOMM40, ATP1B1, ABCB7, MYOF
Complex 02067: ST3GAL6, ART5, PON2
Complex 02073: ATP11A, NPDC1, PTER
Complex 02075: ALKBH2, ZNF829, CRYBG1, FBXL4, PLCD1, ODAD3, ATG9B, SYT16